12,13beta-epoxy-beta-amyrin (cpd34143) in ModelSEED biochemistry

formula C30H50O2, charge 0, mass 442.724; SMILES CC1(C)CC[C@]2(C)CC[C@]3(C)[C@@]4(O[C@@H]4C[C@@H]4[C@@]5(C)CC[C@H](O)C(C)(C)[C@@H]5CC[C@]43C)[C@@H]2C1; InChIKey FEICVHTUVUPNSC-BSSSUIKASA-N

MetaCyc CPD-16620

Formed in:
- O2 + beta-Amyrin + Reduced flavin <=> H2O + H+ + Flavin + 12,13beta-epoxy-beta-amyrin (rxn41273)
Consumed in:
- O2 + Reduced flavin + 12,13beta-epoxy-beta-amyrin <=> H2O + H+ + Flavin + 12,13beta-epoxy-16beta-hydroxy-beta-amyrin (rxn47171)